Olfr1426 (MGI:MGI:3031260)
Organism: Mus musculus
Type: Gene Ontology causal activity model

Annotated activities:
- Or4d10c acts causally upstream of or within sensory perception of smell [sequence alignment: PMID 14611657]
- Or4d10c acts causally upstream of or within G protein-coupled receptor signaling pathway [sequence alignment: PMID 14611657]
- Or4d10c has olfactory receptor activity [sequence alignment: PMID 14611657]
Other statements:
- Or4d10c (located in membrane) [sequence alignment: PMID 14611657]